RHEA:66304: an alpha-mannosylinositol-1-phosphoceramide + a 1,2-diacyl-sn-glycero-3-phospho-(1D-myo-inositol) = an inositol-1-phospho-alpha-mannosylinositol-1-phosphoceramide + a 1,2-diacyl-sn-glycerol

Left side:
- an alpha-mannosylinositol-1-phosphoceramide [Man-α-1→6-Ins-1-P-Cer(1−)]: CHEBI:166921; formula C16H27NO16PR2, charge -1; SMILES [1*]C(=O)N[C@@H](COP(=O)([O-])O[C@@H]1[C@H](O)[C@H](O)[C@@H](O)[C@H](O)[C@H]1O[C@H]1O[C@H](CO)[C@@H](O)[C@H](O)[C@@H]1O)[C@@H]([2*])O
- a 1,2-diacyl-sn-glycero-3-phospho-(1D-myo-inositol) [1-phosphatidyl-1D-myo-inositol(1−)]: CHEBI:57880; formula C11H16O13PR2, charge -1; SMILES *C(=O)OC[C@H](COP(=O)([O-])O[C@@H]1[C@H](O)[C@H](O)[C@@H](O)[C@H](O)[C@H]1O)OC(*)=O
Right side:
- an inositol-1-phospho-alpha-mannosylinositol-1-phosphoceramide [Ins-1-P-Man-α-1→6-Ins-1-P-Cer(2−)]: CHEBI:166922; formula C22H37NO24P2R2, charge -2; SMILES [1*]C(=O)N[C@@H](COP(=O)([O-])O[C@@H]1[C@H](O)[C@H](O)[C@@H](O)[C@H](O)[C@H]1O[C@H]1O[C@H](COP(=O)([O-])O[C@@H]2[C@H](O)[C@H](O)[C@@H](O)[C@H](O)[C@H]2O)[C@@H](O)[C@H](O)[C@@H]1O)[C@@H]([2*])O
- a 1,2-diacyl-sn-glycerol [1,2-diacyl-sn-glycerol]: CHEBI:17815; formula C5H6O5R2, charge 0; SMILES [1*]C(=O)OC[C@H](CO)OC([2*])=O
Reaction SMILES (left to right): [1*]C(=O)N[C@@H](COP(=O)([O-])O[C@@H]1[C@H](O)[C@H](O)[C@@H](O)[C@H](O)[C@H]1O[C@H]1O[C@H](CO)[C@@H](O)[C@H](O)[C@@H]1O)[C@@H]([2*])O.*C(=O)OC[C@H](COP(=O)([O-])O[C@@H]1[C@H](O)[C@H](O)[C@@H](O)[C@H](O)[C@H]1O)OC(*)=O>>[1*]C(=O)N[C@@H](COP(=O)([O-])O[C@@H]1[C@H](O)[C@H](O)[C@@H](O)[C@H](O)[C@H]1O[C@H]1O[C@H](COP(=O)([O-])O[C@@H]2[C@H](O)[C@H](O)[C@@H](O)[C@H](O)[C@H]2O)[C@@H](O)[C@H](O)[C@@H]1O)[C@@H]([2*])O.[1*]C(=O)OC[C@H](CO)OC([2*])=O
Status: approved, chemically balanced.
Specific form of: a mannosylinositol-1-phospho-N-acyl-sphingoid base + a 1,2-diacyl-sn-glycero-3-phospho-(1D-myo-inositol) = an inositol phosphomannosylnositol-1-phospho-N-acylsphingoid base + a 1,2-diacyl-sn-glycerol (RHEA:55604)

Literature: PMID:22322963, PMID:9368028, PMID:10931938
